Organism: Bacillus pumilus SAFR-032
Source: RegPrecise 3
Regulator type: Transcription factor
Regulation mode: repressor
Size: 5 genes in 3 operons
Method: comparative genomics reconstruction; positions are relative to the first gene's start codon

Regulated operons:
Operon azoR2
  Site: TATCTTGATTTCGAGACT at -190 (score 5.7)
  azoR2 (BPUM_0385): FMN-dependent NADH-azoreductase
Operon mhqA
  Site: TATCTTGAATTCGAGATA at -40 (score 6.6)
  mhqA (BPUM_1180): Lactoylglutathione lyase
Operon mhqO-mhqD-ywrF
  Sites: TATCCTTAATTCGAGATA at -81 (score 5.7); TATCTCGAATTCGAGATA at -43 (score 6.8)
  mhqO (BPUM_3715): Lactoylglutathione lyase
  mhqD (BPUM_3714): Carboxylesterase (EC 3.1.1.1)
  ywrF (BPUM_3713): Flavin reductase domain protein FMN-binding

Regulon: MhqR regulon
Biological process: 2-Methylhydroquinone and catechol resistance
Regulator family: MarR
Regulator locus tag: BPUM_1258
Regulog: MhqR - Bacillales
